Relations of Homo sapiens CKAP2 in PhosphoSitePlus, through Pathway Commons

CKAP2 has its phosphorylation controlled by AURKB [PMID 19369249, 20458174, 22267324, 23312004]; CDK1 [PMID 16565220, 19369249, 19641375, 21712546, 23749302, 24719451 and 1 more].